ModelSEED model template for fungi. Each reaction is followed by the functional roles that bring it into a model.

NAD + Tetrahydrofolate <=> NADH + H+ + Dihydrofolate (rxn00684; conditional)
NAD + Dihydrofolate <=> NADH + H+ + Folate (rxn01601; conditional)
2 NADPH + 2 H+ + Folate <=> 2 NADP + Tetrahydrofolate (rxn12649; conditional)
NADP + Tetrahydrofolate <=> NADPH + H+ + Dihydrofolate (rxn00686; conditional)
  requires: FolM Alternative dihydrofolate reductase 1 OR Dihydrofolate reductase (EC 1.5.1.3) OR Alternative dihydrofolate reductase 2
NADP + Dihydrofolate <=> NADPH + H+ + Folate (rxn01602; conditional)
  requires: FolM Alternative dihydrofolate reductase 1 OR Dihydrofolate reductase (EC 1.5.1.3) OR Alternative dihydrofolate reductase 2
2 NAD + Tetrahydrofolate <=> 2 NADH + 2 H+ + Folate (rxn14120; conditional)
H2O + NADP + 10-Formyltetrahydrofolate <=> NADPH + CO2 + H+ + Tetrahydrofolate (rxn00688; conditional)
  requires: formyltetrahydrofolate dehydrogenase (EC 1.5.1.6)
ATP + Formate + Tetrahydrofolate <=> ADP + Phosphate + 10-Formyltetrahydrofolate (rxn00690; conditional)
  requires: Formate--tetrahydrofolate ligase (EC 6.3.4.3)
10-Formyltetrahydrofolate + L-Methionyl-tRNA <=> H+ + Tetrahydrofolate + N-Formylmethionyl-tRNA (rxn06538; conditional)
Tetrahydrofolate + Trimethylsulfonium <=> H+ + 5-Methyltetrahydrofolate + Methyl sulfide (rxn01875; conditional)
NADP + 5-Methyltetrahydrofolate <=> NADPH + H+ + 5-10-Methylenetetrahydrofolate (rxn00910; conditional)
  requires: 5,10-methylenetetrahydrofolate reductase (EC 1.5.1.20)
NAD + 5-10-Methylenetetrahydrofolate <=> NADH + 5-10-Methenyltetrahydrofolate (rxn00906; conditional)
H2O + 5-10-Methenyltetrahydrofolate <=> H+ + 10-Formyltetrahydrofolate (rxn01211; conditional)
  requires: Formate--tetrahydrofolate ligase (EC 6.3.4.3) OR (Methylenetetrahydrofolate dehydrogenase (NADP+) (EC 1.5.1.5) AND Methenyltetrahydrofolate cyclohydrolase (EC 3.5.4.9))
NADP + 5-10-Methylenetetrahydrofolate <=> NADPH + 5-10-Methenyltetrahydrofolate (rxn00907; conditional)
  requires: Methylenetetrahydrofolate dehydrogenase (NADP+) (EC 1.5.1.5) AND Methenyltetrahydrofolate cyclohydrolase (EC 3.5.4.9)
H2O + 5-10-Methenyltetrahydrofolate <=> H+ + 5-Formyltetrahydrofolate (rxn01652; conditional)
ATP + 5-Formyltetrahydrofolate => ADP + Phosphate + 5-10-Methenyltetrahydrofolate (rxn01653; conditional)
  requires: 5-formyltetrahydrofolate cyclo-ligase (EC 6.3.3.2)
NH3 + 5-10-Methenyltetrahydrofolate => 2 H+ + 5-Formiminotetrahydrofolate (rxn01654; conditional)
  requires: Formiminotetrahydrofolate cyclodeaminase (EC 4.3.1.4) OR formimidoyltetrahydrofolate cyclodeaminase (EC 4.3.1.4)
L-Glutamate + 5-Formiminotetrahydrofolate <=> Tetrahydrofolate + N-Formimino-L-glutamate (rxn01641; conditional)
  requires: Glutamate formiminotransferase (EC 2.1.2.5)
2 H+ + Tetrahydrofolate + N-Formyl-GAR <=> H2O + 5-10-Methenyltetrahydrofolate + GAR (rxn03005; conditional)
  requires: phosphoribosylglycinamide formyltransferase (EC 2.1.2.2)
H2O + D-Alanine + 5-10-Methylenetetrahydrofolate <=> Tetrahydrofolate + 2-Methylserine (rxn00911; conditional)
L-Glutamate + 5-Formyltetrahydrofolate <=> H+ + Tetrahydrofolate + N-Formyl-L-glutamate (rxn02283; conditional)
NAD + 5-Methyltetrahydrofolate <=> NADH + H+ + 5-10-Methylenetetrahydrofolate (rxn04954; conditional)
  requires: 5,10-methylenetetrahydrofolate reductase (EC 1.5.1.20)

Name of this pathway: One carbon pool by folate